OR51L1 (Homo sapiens): relations recorded in Comparative Toxicogenomics Database

OR51L1 is affected by benzo[a]pyrene [PMID 27901495].